# The P2 Holin (P2 Holin) Family (TC 1.E.3)

Transporter Classification Database family. Class 1: Channels/Pores; subclass 1.E: Holins. Superfamily: Holin Holin III Superfamily. 8 transport systems.

1.E.3.1.1  Lysis protein TM (gene Y product), 93aas; 3 TMSs, N out; C in (predicted). This holin has been functionally characterized (To et al. 2013). It's function is counteracted by the anti-holin, LysA.
Example: Lysis protein TM (P51773) [Phage P2]
Protein: Y (P51773) - Holin - Escherichia phage P2 (Bacteriophage P2) - 3 TMS - Host cell inner membrane / Multi-pass membrane protein
PMIDs: 8051010
Pfam: PF04550

1.E.3.1.2  Enterobacterial phage holin family 2 protein, GpY from phage P2
Example: GpY of phage P2 [Proteobacterial phage]
Protein: J2EAZ8 - Holin family 2 - Escherichia coli STEC_O31 - 3 TMS

1.E.3.1.3  holin protein of E. coli phage PhiKT
Example: Holin of phage PhiKT [Proteobacterial phage]
Protein: H6VUC4 - Phage holin protein - Escherichia phage phiKT - 3 TMS

1.E.3.1.4  Phage holin of family 2
Example: Phage holin of Burkholderia ambifaria [Proteobacteria]
Protein: Q0BEL4 - Phage holin family 2 - Burkholderia ambifaria (strain ATCC BAA-244 / AMMD) - 3 TMS

1.E.3.1.5  Putative holin of 96 aas and 3 TMSs
Example: Putative holin of Achromobacter xylosoxidans [β-Proteobacteria]
Protein: E3HSL3 - Phage holin family 2 protein - Achromobacter xylosoxidans (strain A8) - 3 TMS

1.E.3.2.1  Uncharacterized protein
Example: Uncharacterized protein of Mycobacterium avium [Actinobacteria]
Protein: F7P6L2 - Putative uncharacterized protein - Mycobacterium avium subsp. paratuberculosis S397 - 2 TMS

1.E.3.2.2  Uncharacterized protein (92 aas)
Example: Unchazracterized protein of Mycobacterium abscessus [Actinobacteria]
Protein: B1MII1 - Putative uncharacterized protein - Mycobacterium abscessus (strain ATCC 19977 / DSM 44196) - 3 TMS

1.E.3.3.1  Hypothetical protein; putative porin of 89 aas and 3 TMSs.
Example: Hypothetical protein of Pyrolobus fumarii [Crenarchaea]
Protein: G0ECK2 - Putative uncharacterized protein - Pyrolobus fumarii (strain DSM 11204 / 1A) - 3 TMS